OCLN
Organism: Homo sapiens
Protein name: Occludin

Receptors in cell-cell communication lists:
- OCLN (Occludin): listed by CellChatDB v2, NicheNet v1, NicheNet v2; OCLN signalling; cell-cell contact; KEGG: hsa04514
- TGFBR1 (TGF-beta receptor type-1): listed by Cellinker (via LIANA), NicheNet v1, NicheNet v2; predicted
- TGFBR2 (TGF-beta receptor type-2): listed by Cellinker (via LIANA), NicheNet v1, NicheNet v2; predicted
- CLDN2 (Claudin-2): listed by Cellinker (via LIANA), NicheNet v2
- TJP1 (Tight junction protein 1): listed by Cellinker (via LIANA)